3-deoxy-D-manno-octulosonate biosynthesis in Haemophilus influenzae (strain ATCC 51907 / DSM 11121 / KW20 / Rd)

Class: Carbohydrate biosynthesis

Sub-pathway: 3-deoxy-D-manno-octulosonate from D-ribulose 5-phosphate
Step 2 of 3: 2-dehydro-3-deoxyphosphooctonate aldolase, gene kdsA (HI_1557), UniProt P45251, EC 2.5.1.55
  D-arabinose 5-phosphate + phosphoenolpyruvate + H2O = 3-deoxy-alpha-D-manno-2-octulosonate-8-phosphate + phosphate [RHEA:14053]
  Location: Cytoplasm
